Efinaconazole (JAN/USAN/INN)
KEGG drug D10021
Also called: Clenafin (TN); Jublia (TN)

[Properties]
- Formula: C18H22F2N4O
- Exact mass: 348.1762
- Mol weight: 348.39

[Efficacy]
- Antifungal, Ergosterol biosynthesis inhibitor

[Diseases]
- Onychomycosis

[Targets]
- sterol 14alpha-demethylase

[Class]
- Antifungal
- DG01523  Triazole antifungal

[Classification]
- Anatomical Therapeutic Chemical (ATC) classification > D DERMATOLOGICALS > D01 ANTIFUNGALS FOR DERMATOLOGICAL USE > D01A ANTIFUNGALS FOR TOPICAL USE > D01AC Imidazole and triazole derivatives > D01AC19 Efinaconazole
- USP drug classification > Dermatological Agents > Topical Anti-infectives > Antifungals, Dermatological > Efinaconazole
- Therapeutic category of drugs in Japan > 6  Agents against pathologic organisms and parasites > 62  Chemotherapeutics > 629  Miscellaneous > 6290  Miscellaneous
- Drug groups > Antifungal > DG01523  Triazole antifungal
- Drug classes > Antifungal > DG01523  Triazole antifungal
- Antimicrobials > Antifungals > Ergosterol biosynthesis inhibitor > Triazole
- Antimicrobials abbreviations > Antifungals > Ergosterol biosynthesis inhibitor > Triazole
- New drug approvals in the USA [br08319.html] > New molecular entities and new therapeutic biological products
- New drug approvals in Japan [br08318.html] > Drugs with new active ingredients
- New drug approvals in the USA, Europe and Japan [br08328.html] > Approval dates by FDA, EMA and PMDA

[Comment]
- Triazole derivative
- Therapeutic category: 6290
- ATC code: D01AC19
- Product: D10021<JP/US>

[Cross-references]
- CAS: 164650-44-6
- PubChem: 135626742
- LigandBox: D10021
